Organism: Mus musculus
Source: PhosphoSitePlus regulatory sites

Modified sites with a known effect (1):
- Y77 phosphorylation: QISSSSYySNLGFYP | process: transcription, induced | note: protection of mice from arthrosclerosis;  increased mRNA expression levels of Scarb1 and Abcg1/5/8; maintains Cholestrol homeostasis (lowering cholestrol levels) | PMID 30996006

Protein: Nr1h4 (nuclear receptor subfamily 1, group H, member 4)
Protein type: DNA-binding; Nuclear receptor
UniProt: Q60641
